Complex: a-agglutinin
Organism: Saccharomyces cerevisiae S288C
Complex Portal accession: CPX-1838
Assembly: Heterodimer

Cell surface mannoproteins that mediate cell-cell adhesion of haploid cells during mating. The a- and alpha-agglutinins, expressed by MATa and MATalpha cells, respectively, interact directly with 1:1 stoichiometry. Exposure to the pheromone expressed by the opposite mating type induces agglutinin expression and thus facilitates the agglutination reaction.

Gene Ontology: agglutination involved in conjugation with cellular fusion (GO:0000752); cell adhesion molecule binding (GO:0050839)

Components:
- AGA1 (A-agglutinin anchorage subunit, UniProt P32323), 1 copy
- AGA2 (A-agglutinin-binding subunit, UniProt P32781), 1 copy

Evidence: physical interaction evidence used in manual assertion (ECO:0000353); intact:EBI-2620155
References: PMID 1579109